NR2F2 (nuclear receptor subfamily 2 group F member 2)
Homo sapiens, TRRUST v2

Content: regulatory links found by sentence-based text mining and checked by hand

Activated targets (1):
- TFAP2A (transcription factor AP-2 alpha): PMID 20195529

Repressed targets (1):
- POU5F1 (POU class 5 homeobox 1): PMID 23136034

Targets, direction not stated (5):
- E2F1 (E2F transcription factor 1): PMID 22734039
- NTS (neurotensin): PMID 21030593
- HEY1 (hes related family bHLH transcription factor with YRPW motif 1): PMID 23345397
- PPARA (peroxisome proliferator activated receptor alpha): PMID 11981036
- HEY2 (hes related family bHLH transcription factor with YRPW motif 2): PMID 23345397
